Organism: Mus musculus

Ligands in cell-cell communication lists:
1. Wnt1 (Proto-oncogene Wnt-1): listed by CellChatDB v2, LIANA mouse consensus; WNT signalling; secreted signaling; KEGG: mmu04310; PMID 23209147
2. Wnt10a (Protein Wnt-10a): listed by CellChatDB v2, LIANA mouse consensus; WNT signalling; secreted signaling; KEGG: mmu04310; PMID 23209147
3. Wnt10b (Protein Wnt-10b): listed by CellChatDB v2, LIANA mouse consensus; WNT signalling; secreted signaling; KEGG: mmu04310; PMID 23209147
4. Wnt16 (Protein Wnt-16): listed by CellChatDB v2, LIANA mouse consensus; WNT signalling; secreted signaling; KEGG: mmu04310; PMID 23209147
5. Wnt2 (Protein Wnt-2): listed by CellChatDB v2, LIANA mouse consensus; WNT signalling; secreted signaling; KEGG: mmu04310; PMID 23209147
6. Wnt2b (Protein Wnt-2b): listed by CellChatDB v2, LIANA mouse consensus; WNT signalling; secreted signaling; KEGG: mmu04310; PMID 23209147
7. Wnt3 (Proto-oncogene Wnt-3): listed by CellChatDB v2, LIANA mouse consensus; WNT signalling; secreted signaling; KEGG: mmu04310; PMID 23209147
8. Wnt3a (Protein Wnt-3a): listed by CellChatDB v2, LIANA mouse consensus; WNT signalling; secreted signaling; KEGG: mmu04310; PMID 23209147
9. Wnt4 (Protein Wnt-4): listed by CellChatDB v2, LIANA mouse consensus; WNT signalling; secreted signaling; KEGG: mmu04310; PMID 23209147
10. Wnt6 (Protein Wnt-6): listed by CellChatDB v2, LIANA mouse consensus; WNT signalling; secreted signaling; KEGG: mmu04310; PMID 23209147
11. Wnt7a (Protein Wnt-7a): listed by CellChatDB v2, LIANA mouse consensus; WNT signalling; secreted signaling; KEGG: mmu04310; PMID 23209147
12. Wnt7b (Protein Wnt-7b): listed by CellChatDB v2, LIANA mouse consensus; WNT signalling; secreted signaling; KEGG: mmu04310; PMID 23209147
13. Wnt8a (Protein Wnt-8a): listed by CellChatDB v2, LIANA mouse consensus; WNT signalling; secreted signaling; KEGG: mmu04310; PMID 23209147
14. Wnt8b (Protein Wnt-8b): listed by CellChatDB v2, LIANA mouse consensus; WNT signalling; secreted signaling; KEGG: mmu04310; PMID 23209147
15. Wnt9a (Protein Wnt-9a): listed by CellChatDB v2, LIANA mouse consensus; WNT signalling; secreted signaling; KEGG: mmu04310; PMID 23209147
16. Wnt9b (Protein Wnt-9b): listed by CellChatDB v2, LIANA mouse consensus; WNT signalling; secreted signaling; KEGG: mmu04310; PMID 23209147
17. Wnt5b (Protein Wnt-5b): listed by LIANA mouse consensus

Receptor: Fzd7+Lrp6